g-protein signaling through tubby proteins
Signed pathway graph from BioCarta. Organism: Homo sapiens.

- ligand/GPCR is a complex of GPCR/G-alpha-q/G-beta/G-gamma/TUBBY, Ligand
- G-alpha-q/PLC-beta/TUBBY is a complex of GPCR/G-alpha-q/G-beta/G-gamma/TUBBY, Ligand
- G-alpha-q/PLC-beta/TUBBY activates or gives rise to (+) IP3
- PIP2 activates or gives rise to (+) TUB; IP3
- TUB activates or gives rise to (+) TUB

Genes (1): TUB